USP54 (ubiquitin specific peptidase 54)
Signalling relations curated in SPIKE. Organism: Homo sapiens.

Interacts with: CHMP1A [PMID 19302785]; CHMP4B [PMID 19302785]; CHMP6 [PMID 19302785]; CHMP2A [PMID 19302785]; CHMP2B [PMID 19302785]; CHMP5 [PMID 19302785]; CHMP3 [PMID 19302785]; CHMP4A [PMID 19302785]; CHMP4C [PMID 19302785]; ATXN1 (IP) [PMID 16713569]; ATN1 (IP) [PMID 16713569]; CHMP1B [PMID 19302785]